Pathway: 1-deoxy-D-xylulose 5-phosphate biosynthesis
Organism: Methylobacillus flagellatus (strain ATCC 51484 / DSM 6875 / VKM B-1610 / KT)

Class: Metabolic intermediate biosynthesis

Sub-pathway: 1-deoxy-D-xylulose 5-phosphate from D-glyceraldehyde 3-phosphate and pyruvate
Step 1 of 1: 1-deoxy-D-xylulose-5-phosphate synthase, gene dxs (Mfla_2133), UniProt Q1GZD7, EC 2.2.1.7
  D-glyceraldehyde 3-phosphate + pyruvate + H(+) = 1-deoxy-D-xylulose 5-phosphate + CO2 [RHEA:12605]
  Cofactors: Mg(2+), thiamine diphosphate
  Function: Catalyzes the acyloin condensation reaction between C atoms 2 and 3 of pyruvate and glyceraldehyde 3-phosphate to yield 1-deoxy-D-xylulose-5-phosphate (DXP).
  Evidence for the pathway: by sequence model
